3,3',5-triiodo-L-thyronine(out) + L-tryptophan(in) = 3,3',5-triiodo-L-thyronine(in) + L-tryptophan(out)
Rhea reaction RHEA:71411

Left side:
- 3,3',5-triiodo-L-thyronine [3,3',5-triiodo-L-thyronine zwitterion] (outside): CHEBI:533015; formula C15H12I3NO4, charge 0; SMILES [NH3+][C@@H](Cc1cc(I)c(Oc2ccc(O)c(I)c2)c(I)c1)C(=O)[O-]
- L-tryptophan [L-tryptophan zwitterion] (inside): CHEBI:57912; formula C11H12N2O2, charge 0; SMILES [NH3+][C@@H](Cc1c[nH]c2ccccc12)C(=O)[O-]
Right side:
- 3,3',5-triiodo-L-thyronine [3,3',5-triiodo-L-thyronine zwitterion] (inside): CHEBI:533015; formula C15H12I3NO4, charge 0; SMILES [NH3+][C@@H](Cc1cc(I)c(Oc2ccc(O)c(I)c2)c(I)c1)C(=O)[O-]
- L-tryptophan [L-tryptophan zwitterion] (outside): CHEBI:57912; formula C11H12N2O2, charge 0; SMILES [NH3+][C@@H](Cc1c[nH]c2ccccc12)C(=O)[O-]
Reaction SMILES (left to right): [NH3+][C@@H](CC1=CC(I)=C(OC2=CC(I)=C(O)C=C2)C(I)=C1)C(=O)[O-].[NH3+][C@@H](CC1=CNC2=C1C=CC=C2)C(=O)[O-]>>[NH3+][C@@H](CC1=CC(I)=C(OC2=CC(I)=C(O)C=C2)C(I)=C1)C(=O)[O-].[NH3+][C@@H](CC1=CNC2=C1C=CC=C2)C(=O)[O-]
Status: approved, transport across a membrane, chemically balanced.
Specific form of: an aromatic L-alpha-amino acid(in) + 3,3',5-triiodo-L-thyronine(out) = an aromatic L-alpha-amino acid(out) + 3,3',5-triiodo-L-thyronine(in) (RHEA:71423)

Literature: PMID:1731770
